Organism: Homo sapiens
Category: Drug Action

## Description
Labetalol is a non-selective beta blocker and is a racemic mixture of 2 diastereoisomers . It can be administered orally, where it passes through hepatic portal circulation, and enters the bloodstream and travels to act on cardiomyocytes. In bronchial and vascular smooth muscle, labetalol can compete with epinephrine for beta-2 adrenergic receptors. By competing with catecholamines for adrenergic receptors, it inhibits sympathetic stimulation of the heart. The reduction of neurotransmitters binding to beta receptor proteins in the heart inhibits adenylate cyclase type 1. Because adenylate cyclase type 1 typically activates cAMP synthesis, which in turn activates PKA production, which then activates SRC and nitric oxide synthase, its inhibition causes the inhibition of cAMP, PKA, SRC and nitric oxide synthase signaling. Following this chain of reactions, we see that the inhibition of nitric oxide synthase reduces nitric oxide production outside the cell which results in vasoconstriction. On a different end of this reaction chain, the inhibition of SRC in essence causes the activation of Caspase 3 and Caspase 9. This Caspase cascade leads to cell apoptosis. The net result of all these reactions is a decreased sympathetic effect on cardiac cells, causing the heart rate to slow and arterial blood pressure to lower; thus, labetalol administration and binding reduces resting heart rate, cardiac output, afterload, blood pressure and orthostatic hypotension. By prolonging diastolic time, it can prevent re-infarction. One potentially less than desirable effect of non-selective beta blockers like labetalol is the bronchoconstrictive effect exerted by antagonizing beta-2 adrenergic receptors in the lungs. Clinically, it is used to increase atrioventricular block to treat supraventricular dysrhythmias. Labetalol also reduce sympathetic activity and is used to treat hypertension, angina, migraine headaches, and hypertrophic subaortic stenosis. Labetalol can be found under the brand name Trandate, and some side effects of using this drug may include dizziness, headaches, and stomach pain.

## Proteins
Tropomyosin alpha-1 chain (TPM1, P09493); Tropomyosin beta chain (TPM2, P07951); Beta-1 adrenergic receptor (ADRB1, P08588); Ryanodine receptor 2 (RYR2, Q92736); cAMP-dependent protein kinase type I-alpha regulatory subunit (PRKAR1A, P10644); Sodium/calcium exchanger 1 (SLC8A1, P32418); Sarcoplasmic/endoplasmic reticulum calcium ATPase 2 (ATP2A2, P16615); cAMP-dependent protein kinase catalytic subunit alpha (PRKACA, P17612)

## Compounds and other labels in the diagram
Activation; Adenosine diphosphate; Adenosine triphosphate; Calcium; Epinephrine; Labetalol; Phosphate; Propranolol; Protein; Sodium; Troponin; Water

## References
PMID 29126136, PMID 6310529, PMID 6354658, PMID 21908132

Pathway: Labetalol B1-Adrenergic Cardiac Muscle Relaxation Action Pathway (PW127789)